Metabolic pathway analysis of SRP-derived metabolites
Improving fermentation quality of Sichuan radish paocai through co-inoculation of homo- and heterofermentative lactic acid bacteria. Yiwen Fan, et al. Food Chem X. 2025 Aug;30(NA). PMC12448025, F6

Metabolic pathway analysis of SRP-derived metabolites. (This pathway map was reconstructed based on KEGG database annotations)
